iECIAI1_1343: Threonine and Lysine Metabolism
Organism: Escherichia coli IAI1
19 reactions and 19 genes.
The model file names no subsystems; reactions are grouped by the subsystem or pathway that their identifiers have in BiGG, VMH, KEGG or MetaCyc, so a group may be only a fragment of its pathway.

1. Homoserine dehydrogenase (NADPH), EC 1.1.1.3
   L-Homoserine + Nicotinamide adenine dinucleotide phosphate ⇌ L-Aspartate 4-semialdehyde + H+ + Nicotinamide adenine dinucleotide phosphate - reduced  (cytosol)
   Genes: metL or thrA

2. Dihydrodipicolinate synthase
   L-Aspartate 4-semialdehyde + Pyruvate → 2,3-Dihydrodipicolinate + 2 H2O + H+  (cytosol)
   Genes: dapA

3. Dihydrodipicolinate reductase (NADPH), EC 1.3.1.26
   2,3-Dihydrodipicolinate + H+ + Nicotinamide adenine dinucleotide phosphate - reduced → Nicotinamide adenine dinucleotide phosphate + 2,3,4,5-Tetrahydrodipicolinate  (cytosol)
   Genes: dapB

4. Tetrahydrodipicolinate succinylase, EC 2.3.1.117
   H2O + Succinyl-CoA + 2,3,4,5-Tetrahydrodipicolinate → Coenzyme A + N-Succinyl-2-L-amino-6-oxoheptanedioate  (cytosol)
   Genes: dapD

5. Succinyldiaminopimelate transaminase, EC 2.6.1.17
   2-Oxoglutarate + N-Succinyl-LL-2,6-diaminoheptanedioate ⇌ L-Glutamate + N-Succinyl-2-L-amino-6-oxoheptanedioate  (cytosol)
   Genes: argD

6. Aspartate-semialdehyde dehydrogenase, EC 1.2.1.11
   L-Aspartate 4-semialdehyde + Nicotinamide adenine dinucleotide phosphate + Phosphate ⇌ 4-Phospho-L-aspartate + H+ + Nicotinamide adenine dinucleotide phosphate - reduced  (cytosol)
   Genes: asd

7. Aspartate kinase, EC 2.7.2.4
   L-Aspartate + ATP C10H12N5O13P3 ⇌ 4-Phospho-L-aspartate + ADP C10H12N5O10P2  (cytosol)
   Genes: thrA or metL or lysC

8. Homoserine kinase, EC 2.7.1.39
   ATP C10H12N5O13P3 + L-Homoserine → ADP C10H12N5O10P2 + H+ + O-Phospho-L-homoserine  (cytosol)
   Genes: thrB

9. Threonine synthase, EC 4.2.3.1
   H2O + O-Phospho-L-homoserine → Phosphate + L-Threonine  (cytosol)
   Genes: thrC

10. Threonine aldolase, EC 4.1.2.5, 4.1.2.48
   L-Threonine → Acetaldehyde + Glycine  (cytosol)
   Genes: glyA or ltaE

11. Succinyl-diaminopimelate desuccinylase, EC 3.5.1.18
   H2O + N-Succinyl-LL-2,6-diaminoheptanedioate → LL-2,6-Diaminoheptanedioate + Succinate  (cytosol)
   Genes: dapE

12. Diaminopimelate epimerase, EC 5.1.1.7
   LL-2,6-Diaminoheptanedioate ⇌ Meso-2,6-Diaminoheptanedioate  (cytosol)
   Genes: dapF

13. Diaminopimelate decarboxylase, EC 4.1.1.20
   Meso-2,6-Diaminoheptanedioate + H+ → CO2 + L-Lysine  (cytosol)
   Genes: lysA

14. Lysine decarboxylase, EC 4.1.1.18
   H+ + L-Lysine → 1,5-Diaminopentane + CO2  (cytosol)
   Genes: ldcC

15. L-allo-threonine dehydrogenase, EC 1.1.1.381
   L-Allo-threonine + Nicotinamide adenine dinucleotide phosphate ⇌ L-2-Amino-3-oxobutanoate + H+ + Nicotinamide adenine dinucleotide phosphate - reduced  (cytosol)
   Genes: ydfG

16. L-2-amino-3-oxobutanoate decarboxylation (spontaneous), EC 1.1.1.381
   L-2-Amino-3-oxobutanoate + H+ → Aminoacetone + CO2  (cytosol)
   Genes: none (spontaneous)

17. Aminopropanol dehydrogenase reversible, EC 2.3.1.37, 1.1.1.75
   Aminoacetone + H+ + Nicotinamide adenine dinucleotide - reduced ⇌ 1-Aminopropan-2-ol + Nicotinamide adenine dinucleotide  (cytosol)
   Genes: gldA

18. L-allo-Threonine Aldolase
   L-Allo-threonine → Acetaldehyde + Glycine  (cytosol)
   Genes: glyA or ltaE

19. Phospho-L-threonine phosphatase (periplasmic), EC 3.1.3
   H2O + L-Threonine O-3-phosphate → Phosphate + L-Threonine  (periplasm)
   Genes: aphA

Genes: lysA, dapF, dapB, dapA, asd, metL, thrA, thrB, ldcC, dapE, argD, ydfG, dapD, thrC, glyA, ltaE, lysC, gldA, aphA